One subsystem of Koduru2022 - Lactococcus lactis subsp. cremoris MG1363 (BioModels MODEL2210190011), a genome-scale metabolic model of Lactococcus lactis: 7 reactions and 6 genes.

- L_Malate + NAD+ <-> H + Nicotinamide adenine dinucleotide reduced + Oxaloacetate in the cytosol. malate dehydrogenase (EC 1.1.1.37), encoded by COBRAProtein334 [LLMG_RS02420].
- Acetyl_CoA + H2O + Oxaloacetate -> Citrate + Coenzyme_A + H in the cytosol. citrate synthase (EC 2.3.3.1), encoded by COBRAProtein145 [LLMG_RS03315].
- Citrate <-> Isocitrate in the cytosol. aconitase (EC 4.2.1.3), encoded by COBRAProtein28 [LLMG_RS03320].
- Isocitrate + NADP+ <-> 2_Oxoglutarate + CO2 + Nicotinamide adenine dinucleotide phosphate reduced in the cytosol. isocitrate dehydrogenase NADP (EC 1.1.1.42), encoded by COBRAProtein318 [LLMG_RS03325].
- 2_Oxoglutarate + Coenzyme_A + NAD+ <-> CO2 + Nicotinamide adenine dinucleotide reduced + Succinyl_CoA in the cytosol. 2-Oxoglutarate dehydrogenase complex (EC 1.8.1.4), encoded by COBRAProtein400 [LLMG_RS00390].
- L_Malate + NADP+ <-> H + Nicotinamide adenine dinucleotide phosphate reduced + Oxaloacetate in the cytosol. malate dehydrogenase (EC 1.1.99.16), encoded by COBRAProtein334 [LLMG_RS02420].
- FAD + Succinate <-> FADH2 + Fumarate in the cytosol. succinate dehydrogenase (EC 1.3.99.1), encoded by COBRAProtein518 [LLMG_RS01985].

Subsystem: Citrate cycle